Pathway figure: Chromatin Landscape and Transcription Factors in T-Cell Programming
Paper: The Chromatin Landscape and Transcription Factors in T-Cell Programming. Ellen V. Rothenberg. Trends Immunol. ;35(5):195-204. PMC4039984, F1
Automatic matches of the figure's words to Homo sapiens gene names (unchecked): CD4, GATA3, STAT4, RUNX3, STAT6, STAT3, IRF4, BATF, FOXP3, RUNX1
Automatic matches of the figure's words to Mus musculus gene names (unchecked): Cd4, Stat4, Runx3, dp, Stat6, Stat3, Irf4, Batf, Foxp3, Runx1

Caption: A simplified schematic of T-cell development is shown with the main stages of development within the thymus labeled, key checkpoints and choice points indicated in red labels, and selected transcription factors indicated at major points when they must act. The figure shows diagrammatically which events occur in the thymus and which ones occur either prethymically or in the periphery after T-cell maturation. Major decisions and stages that depend on GATA-3, PU.1, RORγt, T-bet, Foxp3, and multiple STAT factors are indicated. Runx, Ets, and bHLH family factors have continuing roles throughout these events, although the precise family members involved and their roles can change. T-lineage entry: migration of cells to the thymic microenvironment, which is rich in Notch-activating molecules. Commitment: relinquishment of potential to give rise to anything except T cells. β-selection, positive selection: two stages of TCR-dependent developmental checkpoint where cells with failed TCR status will die. Also shown are the stages when continuing Notch pathway signaling in the thymus is critical for T-cell specification: these are stages when the cells are “double negative”, i.e. lacking CD4 and CD8 expression. The stages within this immature series are ETP (Early T-cell Precursor), c-Kit++ CD44+ CD25−; DN2a, c-Kit++ CD44+ CD25+; DN2b, c-Kit+(intermediate) CD44+ CD25+; DN3a, c-Kit− CD44− CD25+. TCR gene rearrangement does not result in expression of a TCRβ chain until the DN3a stage, but this triggers β-selection. The cells quickly downregulate CD25 and upregulate CD8 and CD4 through the series of stages shown as DN3b, DN4, ISP in transition to “DP”, or CD4+ CD8+ double-positive. These cells continue TCR gene rearrangement until they finally express TCRαβ. They are subject to stringent TCR-based MHC restriction and selection and only a minority are allowed to mature as CD4 SP or CD8 SP cells (Positive selection, CD4/CD8 choice). For simplicity, alternative intrathymic fates such as TCRγδ cells, invariant NKT cells (iNKT) or natural Tregs (natural Tregs) are not shown. Four major types of effector subsets of CD4+ cells, which develop from mature CD4 SP cells in the periphery, are shown, with some of the transcription factors that play major roles in their development. Despite the clear distinctions between the regulatory programs of these effector subsets, they remain conditionally plastic depending on environmental signals. Gray dashed-line arrows indicate several well-established options for interconversion. This feature contrasts the effector cell lineage decisions with the decision to commit to T-cell fate, which is irreversible.
